TLR4 had an important proatherogenic role in monocytes/macrophages
Corilagin Ameliorates Atherosclerosis in Peripheral Artery Disease via the Toll-Like Receptor-4 Signaling Pathway in vitro and in vivo. Yiqing Li, et al. Front Immunol. 2020;11:1611. PMC7424006, F10

TLR4 had an important proatherogenic role in monocytes/macrophages. Corilagin effectively inhibited the TLR4 signaling pathway to alleviate atherosclerosis. ICAM-1: intercellular adhesion molecule 1; VCAM-1: vascular adhesion molecule 1.

Text mining of the figure suggests these Homo sapiens genes: TLR4, TIRAP, MYD88, TRAF6, IRF5, VCAM1, ICAM1
Text mining of the figure suggests these Mus musculus genes: Tlr4, Tirap, Myd88, Traf6, Irf5
